Galc, galactosylceramidase (Rattus norvegicus)
==============================================

Lipid-related gene in the LIPID MAPS Proteome Database (LMP013374). Gene ID 314360. UniProt G3V6H1.

Map Location: 6q32
KEGG pathways: Lysosome; Metabolic pathways; Sphingolipid metabolism
Reactome pathways: Glycosphingolipid metabolism; Metabolism; Metabolism of lipids and lipoproteins; Sphingolipid metabolism
GO function: galactosylceramidase activity (IEA)
GO process: carbohydrate metabolic process (IEA); galactosylceramide catabolic process (IEA)
GO component: mitochondrion (IEA)
Domains: Glycoside hydrolase superfamily; Glycoside hydrolase, catalytic domain; Glycoside hydrolase, family 59